One subsystem of Recon3D, a genome-scale metabolic model of Homo sapiens, version 3.01: 1146 reactions and 94 genes (part 2 of 8).

- 4Z,7Z,10Z,13Z,16Z-Docosapentaenoylcarnitine [cytosol] <-> 4Z,7Z,10Z,13Z,16Z-Docosapentaenoylcarnitine [mitochondrion]. Transport into the Mitochondria (Carnitine), encoded by SLC25A20.
- L-Carnitine + Dihomo-Gamma-Linolenyl Coenzyme A <-> CoA + 8Z,11Z,14Z-Eicosatrienoylcarnitine in the cytosol. Carnitine O-Palmitoyltransferase (EC 2.3.1.21), encoded by CPT1B or CPT1B or CPT1B or CPT1C or CPT1A or CPT1B.
- 8Z,11Z,14Z-Eicosatrienoylcarnitine [cytosol] <-> 8Z,11Z,14Z-Eicosatrienoylcarnitine [mitochondrion]. Transport into the Mitochondria (Carnitine), encoded by SLC25A20.
- L-Carnitine + 2,6 Dimethylheptanoyl Coenzyme A <-> CoA + 2,6 Dimethylheptanoyl Carnitine in the cytosol. Carnitine Fatty-Acyl Transferase (EC 2.3.1.21), no gene assigned. PMID 9819701. made reversible since Keq ~ 0.6. dmhptcoa is  a special case because its biochemical fate has not be elucidated. NJ
- 2,6 Dimethylheptanoyl Carnitine [cytosol] <-> 2,6 Dimethylheptanoyl Carnitine [mitochondrion]. Transport of 2, 6 Dimethylheptanoyl Carnitine, Mitochondrial, no gene assigned. dmhptcoa is 'special' because its biochemical fat isn't known NJ
- L-Carnitine + 4,8 Dimethylnonanoyl Coenzyme A <-> CoA + 4,8-Dimethylnonanoyl Carnitine in the cytosol. Dmnoncoacrncpt1 (EC 1.5.99.2), no gene assigned. PMID 9299016, 9819701.
- 4,8-Dimethylnonanoyl Carnitine [cytosol] <-> 4,8-Dimethylnonanoyl Carnitine [mitochondrion]. 4, 8 Dimethylnonanoyl Carnitine Transport, Mitochondrial, no gene assigned. PMID 9299016, 9819701.
- L-Carnitine + (8Z,11Z,14Z,17Z)-Eicosatetraenoyl Coenzyme A <-> CoA + 8Z,11Z,14Z,17Z-Eicosatetraenoylcarnitine in the cytosol. Carnitine O-Palmitoyltransferase (EC 2.3.1.21), encoded by CPT1B or CPT1B or CPT1B or CPT1C or CPT1A or CPT1B.
- 8Z,11Z,14Z,17Z-Eicosatetraenoylcarnitine [cytosol] <-> 8Z,11Z,14Z,17Z-Eicosatetraenoylcarnitine [mitochondrion]. Transport of 8Z,11Z,14Z,17Z-Eicosatetraenoylcarnitine, Mitochondrial, encoded by SLC25A20.
- L-Carnitine + (2E)-Octadecenoyl Coenzyme A <-> CoA + Elaidic carnitine in the cytosol. Carnitine O-Palmitoyltransferase (EC 2.3.1.21), encoded by CPT1B or CPT1B or CPT1B or CPT1C or CPT1A or CPT1B.
- Elaidic carnitine [cytosol] <-> Elaidic carnitine [mitochondrion]. Transport of (9E)-Octadecenoylcarnitine, Mitochondrial, encoded by SLC25A20.
- L-Carnitine + 9E-Octadecenoic Acid <-> CoA + Elaidic carnitine in the cytosol. Carnitine O-Palmitoyltransferase (EC 2.3.1.21), encoded by CPT1A or CPT1C or CPT1B.
- L-Carnitine + Hexacosanoyl Coenzyme A <-> CoA + Hexacosanoylcarnitine in the cytosol. Carnitine O-Palmitoyltransferase (EC 2.3.1.21), encoded by CPT1B or CPT1B or CPT1B or CPT1C or CPT1A or CPT1B.
- Hexacosanoylcarnitine [cytosol] <-> Hexacosanoylcarnitine [mitochondrion]. Transport into the Mitochondria (Carnitine), encoded by SLC25A20.
- L-Carnitine + Heptadecanoyl Coenzyme A <-> CoA + Heptadecanoylcarnitine in the cytosol. Carnitine Fatty-Acyl Transferase (EC 2.3.1.21), encoded by CPT1B or CPT1B or CPT1A or CPT1C or CPT1B. PMID 1988962.
- Heptadecanoylcarnitine [cytosol] <-> Heptadecanoylcarnitine [mitochondrion]. Heptadecanoate Transport into the Mitochondria, encoded by SLC25A20. PMID 14598172.
- L-Carnitine + Tetracosanoyl Coenzyme A <-> CoA + Tetracosanoylcarnitine in the cytosol. Carnitine O-Palmitoyltransferase (EC 2.3.1.21), encoded by CPT1B or CPT1B or CPT1B or CPT1C or CPT1A or CPT1B.
- Tetracosanoylcarnitine [cytosol] <-> Tetracosanoylcarnitine [mitochondrion]. Transport into the Mitochondria (Carnitine), encoded by SLC25A20.
- L-Carnitine + (6Z,9Z)-Octadecadienoyl Coenzyme A <-> CoA + 6Z,9Z-Octadecadienoylcarnitine in the cytosol. Carnitine O-Palmitoyltransferase (EC 2.3.1.21), encoded by CPT1B or CPT1B or CPT1B or CPT1C or CPT1A or CPT1B.
- 6Z,9Z-Octadecadienoylcarnitine [cytosol] <-> 6Z,9Z-Octadecadienoylcarnitine [mitochondrion]. Transport into the Mitochondria (Carnitine), encoded by SLC25A20.
- L-Carnitine + Linoleic Coenzyme A <-> CoA + Linoleyl Carnitine in the cytosol. Carnitine O-Palmitoyltransferase (EC 2.3.1.21), encoded by CPT1B or CPT1B or CPT1B or CPT1C or CPT1A or CPT1B.
- Linoleyl Carnitine [cytosol] <-> Linoleyl Carnitine [mitochondrion]. Transport into the Mitochondria (Carnitine), encoded by SLC25A20.
- CoA + Linoleyl Carnitine <-> L-Carnitine + Linoleic Coenzyme A in the cytosol. Carnitine Transferase, no gene assigned. PMID 21749716. taken from RBC model
- L-Carnitine + Alpha-Linolenoyl Coenzyme A <-> CoA + Alpha-Linolenyl Carnitine in the cytosol. Carnitine O-Palmitoyltransferase (EC 2.3.1.21), encoded by CPT1B or CPT1B or CPT1B or CPT1C or CPT1A or CPT1B.
- Alpha-Linolenyl Carnitine [cytosol] <-> Alpha-Linolenyl Carnitine [mitochondrion]. Transport into the Mitochondria (Carnitine), encoded by SLC25A20.
- L-Carnitine + Gamma-Linolenoyl Coenzyme A <-> CoA + Gamma-Linolenoylcarnitine in the cytosol. Carnitine O-Palmitoyltransferase (EC 2.3.1.21), encoded by CPT1B or CPT1B or CPT1B or CPT1C or CPT1A or CPT1B.
- Gamma-Linolenoylcarnitine [cytosol] <-> Gamma-Linolenoylcarnitine [mitochondrion]. Transport into the Mitochondria (Carnitine), encoded by SLC25A20.
- L-Carnitine + Cis-15-Tetracosenoyl Coenzyme A <-> CoA + 15Z-Tetracosenoylcarnitine in the cytosol. Carnitine O-Palmitoyltransferase (EC 2.3.1.21), encoded by CPT1B or CPT1B or CPT1B or CPT1C or CPT1A or CPT1B.
- 15Z-Tetracosenoylcarnitine [cytosol] <-> 15Z-Tetracosenoylcarnitine [mitochondrion]. Transport into the Mitochondria (Carnitine), encoded by SLC25A20.
- L-Carnitine + Pentadecanoyl Coenzyme A <-> CoA + Pentadecanoylcarnitine in the cytosol. Carnitine Fatty-Acyl Transferase (EC 2.3.1.21), encoded by CPT1B or CPT1B or CPT1B or CPT1A or CPT1C or CPT1B. PMID 1988962.
- Pentadecanoylcarnitine [cytosol] <-> Pentadecanoylcarnitine [mitochondrion]. Pentadecanoate Transport into the Mitochondria, encoded by SLC25A20. PMID 14598172.
- L-Carnitine + R Total 2 Coenzyme A <-> CoA + R Total 2 Carnitine in the cytosol. Carnitine Fatty-Acyl Transferase (EC 2.3.1.21), encoded by CPT1B or CPT1B or CPT1B or CPT1A or CPT1C or CPT1B. PMID 1988962.
- R Total 2 Carnitine [cytosol] <-> R Total 2 Carnitine [mitochondrion]. R Group Transport into the Mitochondria, encoded by SLC25A20. PMID 14598172.
- L-Carnitine + R Total 3 Coenzyme A <-> CoA + R Total 3 Carnitine in the cytosol. Carnitine Fatty-Acyl Transferase (EC 2.3.1.21), encoded by CPT1B or CPT1B or CPT1B or CPT1A or CPT1C or CPT1B. PMID 1988962.
- R Total 3 Carnitine [cytosol] <-> R Total 3 Carnitine [mitochondrion]. R Group Transport into the Mitochondria, encoded by SLC25A20. PMID 14598172.
- L-Carnitine + R Total Coenzyme A <-> CoA + R Total Carnitine in the cytosol. Carnitine Fatty-Acyl Transferase (EC 2.3.1.21), encoded by CPT1B or CPT1B or CPT1B or CPT1A or CPT1C or CPT1B. PMID 1988962.
- R Total Carnitine [cytosol] <-> R Total Carnitine [mitochondrion]. R Group Transport into the Mitochondria, encoded by SLC25A20. PMID 14598172.
- L-Carnitine + Stearidonoyl Coenzyme A <-> CoA + 6Z,9Z,12Z,15Z-Octadecatetraenoylcarnitine in the cytosol. Carnitine O-Palmitoyltransferase (EC 2.3.1.21), encoded by CPT1B or CPT1B or CPT1B or CPT1C or CPT1A or CPT1B.
- 6Z,9Z,12Z,15Z-Octadecatetraenoylcarnitine [cytosol] <-> 6Z,9Z,12Z,15Z-Octadecatetraenoylcarnitine [mitochondrion]. Transport into the Mitochondria (Carnitine), encoded by SLC25A20.
- L-Carnitine + (9Z,12Z,15Z,18Z,21Z)-Tetracosapentaenoyl Coenzyme A <-> CoA + 9Z,12Z,15Z,18Z,21Z-Tetracosapentaenoylcarnitine in the cytosol. Carnitine O-Palmitoyltransferase (EC 2.3.1.21), encoded by CPT1B or CPT1B or CPT1B or CPT1C or CPT1A or CPT1B.
- 9Z,12Z,15Z,18Z,21Z-Tetracosapentaenoylcarnitine [cytosol] <-> 9Z,12Z,15Z,18Z,21Z-Tetracosapentaenoylcarnitine [mitochondrion]. Transport into the Mitochondria (Carnitine), encoded by SLC25A20.
- L-Carnitine + Tetracosa-6,9,12,15,18-All-Cis-Pentaenoyl Coenzyme A <-> CoA + 6Z,9Z,12Z,15Z,18Z-Tetracosapentaenoylcarnitine in the cytosol. Carnitine O-Palmitoyltransferase (EC 2.3.1.21), encoded by CPT1B or CPT1B or CPT1B or CPT1C or CPT1A or CPT1B.
- 6Z,9Z,12Z,15Z,18Z-Tetracosapentaenoylcarnitine [cytosol] <-> 6Z,9Z,12Z,15Z,18Z-Tetracosapentaenoylcarnitine [mitochondrion]. Transport into the Mitochondria (Carnitine), encoded by SLC25A20.
- L-Carnitine + (9Z,12Z,15Z,18Z)-Tetracosatetraenoyl Coenzyme A <-> CoA + 9Z,12Z,15Z,18Z-Tetracosatetraenoylcarnitine in the cytosol. Carnitine O-Palmitoyltransferase (EC 2.3.1.21), encoded by CPT1B or CPT1B or CPT1B or CPT1C or CPT1A or CPT1B.
- 9Z,12Z,15Z,18Z-Tetracosatetraenoylcarnitine [cytosol] <-> 9Z,12Z,15Z,18Z-Tetracosatetraenoylcarnitine [mitochondrion]. Transport into the Mitochondria (Carnitine), encoded by SLC25A20.
- L-Carnitine + Eicosa-5,8,11,14,17-All-Cis-Pentaenoyl Coenzyme A <-> CoA + 5Z,8Z,11Z,14Z,17Z-Eicosapentaenoylcarnitine in the cytosol. Carnitine O-Palmitoyltransferase (EC 2.3.1.21), encoded by CPT1B or CPT1B or CPT1B or CPT1C or CPT1A or CPT1B.
- 5Z,8Z,11Z,14Z,17Z-Eicosapentaenoylcarnitine [cytosol] <-> 5Z,8Z,11Z,14Z,17Z-Eicosapentaenoylcarnitine [mitochondrion]. Transport into the Mitochondria (Carnitine), encoded by SLC25A20.
- H+ + L-Carnitine + Malonyl Coenzyme A <-> CoA + Malonyl-Carnitin in the cytosol. Palmitoyl Coenzyme A:L-Carnitine O-Palmitoyltransferase (EC 2.3.1.21), encoded by CPT1A and CPT2. PMID 1735445, 1988962, 2355017, 6361812, 7892212.
- L-Carnitine + Decanoyl Coenzyme A (N-C10:0 Coenzyme A) <-> CoA + Decanoyl Carnitine in the cytosol. Production of Decanoylcarnitine, encoded by CPT1A or CPT1B or CPT1C. PMID 18767270, 18075239.
- Decanoyl Carnitine [cytosol] -> Decanoyl Carnitine [extracellular space]. Transport of Decanoyl Carnitine into Extra Cellular Space, no gene assigned. elevated in MCAD
- L-Carnitine + Decenoyl Coenzyme A <-> CoA + Decenoyl Carnitine in the cytosol. Production of Decenoylcarnitine, encoded by CPT1A or CPT1B or CPT1C. PMID 7551818.
- Decenoyl Carnitine [cytosol] -> Decenoyl Carnitine [extracellular space]. Transport of Decenoyl Carnitine into Extra Cellular Space, no gene assigned. elevated in MCAD
- L-Carnitine + Decadienoyl Coenzyme A <-> CoA + Decadienoyl Carnitine in the cytosol. Production of Decadienoylcarnitine, encoded by CPT1A or CPT1B or CPT1C. PMID 19578400.
- Decadienoyl Carnitine [cytosol] -> Decadienoyl Carnitine [extracellular space]. Transport of Decadienoyl Carnitine into the Extra Cellular Space, no gene assigned. PMID 21215187. blood levels measured for evaluating carnitine nutritional status and  fatty acid and organic acid disorders
- L-Carnitine + Sebacoyl Coenzyme A <-> CoA + Sebacoyl Carnitine in the cytosol. Production of Sebacoylcarnitine, encoded by CPT1A or CPT1B or CPT1C. PMID 20173117.
- Sebacoyl Carnitine [peroxisome] <-> Sebacoyl Carnitine [cytosol]. Transport of Sebacoyl Carnitine into Cytosol, encoded by SLC25A20. acyl carnitines transported by CACT.
- Sebacoyl Carnitine [cytosol] -> Sebacoyl Carnitine [extracellular space]. Transport of Sebacoyl Carnitine into Extra Cellular Space, no gene assigned. PMID 6959231, 3119938. elevated levels in urine in case of dicarboxylic aciduria
- L-Carnitine + (S)-3-Hydroxydecanoyl Coenzyme A <-> CoA + 3-Hydroxydecanoylcarnitine in the cytosol. Production of 3-Ohdecanoylcarnitinec, encoded by CPT1A or CPT1B or CPT1C.
- 3-Hydroxydecanoylcarnitine [cytosol] -> 3-Hydroxydecanoylcarnitine [extracellular space]. Transport of 3-Hydroxydecanoyl Carnitine into Extra Cellular Space, no gene assigned. increased amounts in MCKAT and SCAD.
- L-Carnitine + Lauroyl Coenzyme A <-> CoA + Lauroyl Carnitine in the cytosol. Production of Dodecanoylcarnitine, encoded by CPT1A or CPT1B or CPT1C. PMID 12828998, 9498103, 3955080.
- Lauroyl Carnitine [cytosol] -> Lauroyl Carnitine [extracellular space]. Transport of Lauroyl Carnitine into Extra Cellular Space, no gene assigned. PMID 12828998, 9498103. biomarker for VLCAD is C14:1/C12 ratio in blood. Mitochondrial origin has been assumed. Abnormal concentration in multiple acyl coa dehydrogenase deficiency, carnitine uptake defect and glutaric aciduria-2.
- L-Carnitine + Trans-Dodec-2-Enoyl Coenzyme A <-> CoA + Dodecenoyl Carnitine in the cytosol. Production of Dodecenoylcarnitine, encoded by CPT1A or CPT1B or CPT1C. PMID 18678604.
- Dodecenoyl Carnitine [cytosol] -> Dodecenoyl Carnitine [extracellular space]. Transport of Dodecenoyl Carnitine into Extra Cellular Space, no gene assigned. abnormal in carnitine uptake defect.
- L-Carnitine + (S)-3-Hydroxydodecanoyl Coenzyme A <-> CoA + 3-Hydroxydodecanoylcarnitine in the cytosol. Production of 3-Ohdodecanoylcarnitinec, encoded by CPT1A or CPT1B or CPT1C.
- 3-Hydroxydodecanoylcarnitine [cytosol] -> 3-Hydroxydodecanoylcarnitine [extracellular space]. Transport of 3-Hydroxydodecanoyl Carnitine into Extra Cellular Space, no gene assigned. increased amounts of C12OH in mouse brain in LCHAD.
- L-Carnitine + Myristoyl Coenzyme A <-> CoA + Tetradecenoylcarnitine(5) in the cytosol. Production of Myristoylcarnitine, encoded by CPT1A or CPT1B or CPT1C. PMID 19137688, 15653102, 12403251.
- Tetradecenoylcarnitine(5) [cytosol] <-> Tetradecenoylcarnitine(5) [mitochondrion]. Transport into the Mitochondria (Carnitine), encoded by SLC25A20.
- Tetradecenoylcarnitine(5) [cytosol] -> Tetradecenoylcarnitine(5) [extracellular space]. Transport of Myristoyl Carnitine into Extra Cellular Space, no gene assigned. elevated in VLCAD
- 2 H+ + L-Carnitine + 9E-Tetradecenoyl Coenzyme A <-> CoA + Tetradecenoylcarnitine(5) in the cytosol. Carnitine O-Palmitoyltransferase (EC 2.3.1.21), encoded by CPT1A or CPT1C or CPT1B.
- L-Carnitine + Tetradecenoyl Coenzyme A <-> CoA + Tetradecenoyl Carnitine in the cytosol. Production of Tetradecenoylcarnitine, encoded by CPT1A or CPT1B or CPT1C. PMID 19327992, 18670371, 15466478, 11433098.
- Tetradecenoyl Carnitine [cytosol] -> Tetradecenoyl Carnitine [extracellular space]. Transport of Tetradecenoyl Carnitine into Extra Cellular Space, no gene assigned. elevated in VLCAD
- L-Carnitine + 3-Hydroxy Tetradecenoyl-7 Coenzyme A <-> CoA + 3-Hydroxy Tetradecenoyl-7-Carnitine in the cytosol. Production of 3-Hydroxytetradecenoyl Carnitine, encoded by CPT1A or CPT1B or CPT1C. PMID 21281499.
- 3-Hydroxy Tetradecenoyl-7-Carnitine [cytosol] -> 3-Hydroxy Tetradecenoyl-7-Carnitine [extracellular space]. Excretion of 3-Hydroxy Tetradecenoyl-7-Carnitine, no gene assigned. PMID 21281499.
- L-Carnitine + Tetradecadienoyl Coenzyme A <-> CoA + Tetradecadienoyl Carnitine in the cytosol. Production of Tetradecadienoylcarnitine, encoded by CPT1A or CPT1B or CPT1C. PMID 11433098.
- Tetradecadienoyl Carnitine [cytosol] -> Tetradecadienoyl Carnitine [extracellular space]. Transport of Tetradecadienoyl Carnitine into Extra Cellular Space, no gene assigned. elevated in VLCAD
- L-Carnitine + 3-Hydroxy Trans5,8Tetradecadienoyl Coenzyme A <-> CoA + 3-Hydroxy Trans5,8Tetradecadienoyl Carnitine in the cytosol. Production of 3-Hydroxytetradeca Dienoyl Carnitine, encoded by CPT1A or CPT1B or CPT1C. PMID 21281499.
- 3-Hydroxy Trans5,8Tetradecadienoyl Carnitine [cytosol] -> 3-Hydroxy Trans5,8Tetradecadienoyl Carnitine [extracellular space]. Excretion of 3-Hydroxy Trans5,8Tetradecadienoyl Carnitine, no gene assigned. PMID 21281499.
- L-Carnitine + (S)-3-Hydroxytetradecanoyl Coenzyme A <-> CoA + 3-Hydroxy-Tetradecanoyl Carnitine in the cytosol. Production of 3-Hydroxytetradecanoylcarnitine, encoded by CPT1A or CPT1B or CPT1C. molecular genetics and metabolism,Volume 85, Issue 2, June 2005, Pages 108-114
- 3-Hydroxy-Tetradecanoyl Carnitine [cytosol] -> 3-Hydroxy-Tetradecanoyl Carnitine [extracellular space]. Transport of 3-Hydroxy-Tetradecanoyl Carnitine into Extra Cellular Space, no gene assigned. PMID 20583174. abnormal increased pattern in LCHAD.
- L-Carnitine + 3-Hydroxyhexadecenoyl Coenzyme A <-> CoA + 3-Hydroxyhexadecenoylcarnitine in the cytosol. Production of 3-Hydroxyhexadecenoylcarnitine, encoded by CPT1A or CPT1B or CPT1C.
- 3-Hydroxyhexadecenoylcarnitine [cytosol] -> 3-Hydroxyhexadecenoylcarnitine [extracellular space]. Transport of 3-Hydroxyhexadecenoyl Carnitine into Extra Cellular Space, no gene assigned. elevated C16:1OH in LCHAD and TFP deficiency
- L-Carnitine + 3-Hydroxy Trans7,10-Hexadecadienoyl Coenzyme A <-> CoA + 3-Hydroxy Trans7,10-Hexadecadienoyl Carnitine in the cytosol. Production of 3-Hydroxy Hexadecadienoyl Carnitine, encoded by CPT1A or CPT1B or CPT1C. PMID 21281499.
- 3-Hydroxy Trans7,10-Hexadecadienoyl Carnitine [cytosol] -> 3-Hydroxy Trans7,10-Hexadecadienoyl Carnitine [extracellular space]. Excretion of 3-Hydroxy Trans7,10-Hexadecadienoyl Carnitine, no gene assigned. PMID 21281499.
- L-Carnitine + Hexadecanedioyl Coenzyme A <-> CoA + Hexadecanedioic Acid Mono-L-Carnitine Ester in the cytosol. Production of Hexadecanedioylcarnitine, encoded by CPT1A or CPT1B or CPT1C. PMID 20173117.
- Hexadecanedioic Acid Mono-L-Carnitine Ester [cytosol] -> Hexadecanedioic Acid Mono-L-Carnitine Ester [extracellular space]. Transport of Hexadecanedioic Acid Mono-L-Carnitine Ester into Extra Cellular Space, no gene assigned. elevated in reyes syndrome
- L-Carnitine + 3-Hydroxyhexadecanoyl Coenzyme A <-> CoA + 3-Hydroxyhexadecanoylcarnitine in the cytosol. Production of 3-Hydroxyhexadecanoylcarnitinec, encoded by CPT1A or CPT1B or CPT1C.
- 3-Hydroxyhexadecanoylcarnitine [cytosol] -> 3-Hydroxyhexadecanoylcarnitine [extracellular space]. Transport of 3-Hydroxyhexadecanoyl Carnitine into Extra Cellular Space, no gene assigned. elevated C16OH in LCHAD and TFP deficiency
- L-Carnitine + 3-Hydroxyoctadecenoyl Coenzyme A <-> CoA + 3-Hydroxy-Octadecenoyl Carnitine in the cytosol. Production of 3-Hydroxyoctadecenoylcarnitinec, encoded by CPT1A or CPT1B or CPT1C.
- 3-Hydroxy-Octadecenoyl Carnitine [cytosol] -> 3-Hydroxy-Octadecenoyl Carnitine [extracellular space]. Transport of 3-Hydroxy-Octadecenoyl Carnitine into Extra Cellular Space, no gene assigned. elevated in LCHAD and TFP deficiency.
- L-Carnitine + 3-Hydroxyoctadecadienoyl Coenzyme A <-> CoA + 3-Hydroxyoctadecadienoylcarnitine in the cytosol. Production of 3-Hydroxyoctadecadienoylcarnitine, encoded by CPT1A or CPT1B or CPT1C.
- 3-Hydroxyoctadecadienoylcarnitine [cytosol] -> 3-Hydroxyoctadecadienoylcarnitine [extracellular space]. Transport of 3-Hydroxyoctadecadienoyl Carnitine into Extra Cellular Space, no gene assigned. detected in FAO disorders
- L-Carnitine + (S)-3-Hydroxyoctadecanoyl Coenzyme A <-> CoA + 3-Hydroxyoctadecanoyl Carnitine in the cytosol. Production of 3-Hydroxyoctadecanoylcarnitine, encoded by CPT1A or CPT1B or CPT1C. PMID 7977144.
- 3-Hydroxyoctadecanoyl Carnitine [cytosol] -> 3-Hydroxyoctadecanoyl Carnitine [extracellular space]. Transport of 3-Hydroxyoctadecanoyl Carnitine into Extra Cellular Space, no gene assigned. elevated in LCHAD and TFP deficiency.
- Propanoyl Coenzyme A + L-Carnitine <-> CoA + O-Propanoylcarnitine in the cytosol. Production of Propionylcarnitine, encoded by CPT1A or CPT1B or CPT1C. PMID 20056909.
- O-Propanoylcarnitine [cytosol] <-> O-Propanoylcarnitine [mitochondrion]. Transport into the Mitochondria from Cytosol (Carnitine), encoded by SLC25A20. PMID 7654220.
- L-Carnitine + (R)-3-Hydroxybutanoyl Coenzyme A <-> CoA + 3-Hydroxy Butyryl Carnitine in the cytosol. Production of 3-Hydroxybytyryl Carnitinec, encoded by CPT1A or CPT1B or CPT1C. PMID 17442642.
- 3-Hydroxy Butyryl Carnitine [cytosol] -> 3-Hydroxy Butyryl Carnitine [extracellular space]. Transport of 3-Hydroxy Butyryl Carnitine into Extra Cellular Space, no gene assigned. PMID 20157782, 11489939. mitochondrial aceto acetyl coA thiolase deficiency, high levels of 3-hydroxy butyryl carnitine in urine. In SCHAD high blood levels of 3-hydroxy butyryl carnitine.
- L-Carnitine + Isovaleryl Coenzyme A <-> CoA + Isovaleryl Carnitine in the cytosol. Production of Isovalerylcarnitine, encoded by CPT1A or CPT1B or CPT1C. PMID 20807522, 20591710.
- Isovaleryl Carnitine [cytosol] -> Isovaleryl Carnitine [extracellular space]. Transport of Isovaleryl Carnitine into the Extra Cellular Space, no gene assigned. elevated in beta kto thiolase deficiency, SCAD
- L-Carnitine + 2-Methylcrotonoyl Coenzyme A <-> CoA + Tiglyl Carnitine in the cytosol. Production of Tiglylcarnitine, encoded by CPT1A or CPT1B or CPT1C. PMID 8930414, 14518824.
- Tiglyl Carnitine [cytosol] -> Tiglyl Carnitine [extracellular space]. Transport of Tiglyl Carnitine into the Extra Cellular Fluid, no gene assigned. PMID 20157782. beta keto thiolase deficiency, urine analysis shows high levels of tiglyl carnitine. Flushed out of the body and excreted in the urine.
- L-Carnitine + Hexanoyl Coenzyme A (N-C6:0Coenzyme A) <-> CoA + Hexanoyl Carnitine in the cytosol. Production of Hexanoylcarnitine, encoded by CPT1A or CPT1B or CPT1C. PMID 8214594, 8496747, 8491807.
- Hexanoyl Carnitine [cytosol] -> Hexanoyl Carnitine [extracellular space]. Transport of Hexanoyl Carnitine into the Extra Cellular Fluid, no gene assigned. elevated in MCAD
- L-Carnitine + Adipoyl Coenzyme A <-> CoA + Adipoyl Carnitine in the cytosol. Production of Adipoylcarnitine, encoded by CPT1A or CPT1B or CPT1C.
- Adipoyl Carnitine [peroxisome] <-> Adipoyl Carnitine [cytosol]. Transport of Adipoyl Carnitine into Cytosol, encoded by SLC25A20. acyl carnitines transported by CACT.
- Adipoyl Carnitine [cytosol] -> Adipoyl Carnitine [extracellular space]. Transport of Adipoyl Carnitine into the Extra Cellular Fluid, no gene assigned. elevated in HMG coA lyase deficiency
- L-Carnitine + Octanoyl Coenzyme A (N-C8:0 Coenzyme A) <-> CoA + Octanoyl Carnitine in the cytosol. Production of Octanoylcarnitine, encoded by CPT1A or CPT1B or CPT1C. PMID 21083904, 20413428.
- Octanoyl Carnitine [cytosol] -> Octanoyl Carnitine [extracellular space]. Transport of Octanoyl Carnitine into the Extra Cellular Space, no gene assigned. elevated in MCAD
- L-Carnitine + Octenoyl Coenzyme A <-> CoA + Octenoyl Carnitine in the cytosol. Production of Ocetenoylcarnitine, encoded by CPT1A or CPT1B or CPT1C.
- Octenoyl Carnitine [cytosol] -> Octenoyl Carnitine [extracellular space]. Transport of Octenoyl Carnitine into the Extra Cellular Space, no gene assigned. VLCAD biomarker C14:1/C8:1 in serum
- L-Carnitine + Suberyl Coenzyme A <-> CoA + Suberyl Carnitine in the cytosol. Production of Suberylcarnitine, encoded by CPT1A or CPT1B or CPT1C.
- Suberyl Carnitine [cytosol] -> Suberyl Carnitine [extracellular space]. Transport of Suberyl Carnitine into the Extra Cellular Space, no gene assigned. PMID 6959231. elevated urinary levels in dicarboxylic aciduria
- Suberyl Carnitine [peroxisome] <-> Suberyl Carnitine [cytosol]. Transport of Suberyl Carnitine into Cytosol, encoded by SLC25A20. acyl carnitines transported by CACT.
- L-Carnitine + Dodecanedioyl Coenzyme A <-> CoA + Dodecanedioyl Carnitine in the cytosol. Formation of Dodecanedioyl Carnitine, encoded by CPT1A or CPT1B or CPT1C. elevated in urine in C-12 dicarboxylic aciduria
- Dodecanedioyl Carnitine [cytosol] -> Dodecanedioyl Carnitine [extracellular space]. Excretion of Dodecanedioyl Carnitine, no gene assigned. elevated in urine in C-12 dicarboxylic aciduria
- Dodecanedioyl Carnitine [peroxisome] <-> Dodecanedioyl Carnitine [cytosol]. Transport of Dodecanedioyl Carnitine into Cytosol, encoded by SLC25A20. acyl carnitines transported by CACT.
- L-Carnitine + Malonyl Coenzyme A <-> CoA + Malonyl Carnitine in the cytosol. Malonylcoa->Malonylcarnitine, encoded by CPT1A or CPT1B or CPT1C. PMID 12651823, 18192268. due to deficiency of malonyl coA decarboxylase enzyme,malonyl coA cannot be converted back
- Malonyl Carnitine [cytosol] -> Malonyl Carnitine [extracellular space]. Transport of Malonyl Carnitine into Extra Cellular Space, no gene assigned. elevated in malonyl coa carboxylase deficiency
- L-Carnitine + Succinyl Coenzyme A <-> CoA + Succinyl Carnitine in the cytosol. Succ->C4Dcc, encoded by CPT1A or CPT1B or CPT1C. PMID 15060085.
- Succinyl Carnitine [peroxisome] <-> Succinyl Carnitine [cytosol]. Transport of Succinyl Carnitine into Cytosol, encoded by SLC25A20. acyl carnitines transported by CACT.
- Succinyl Carnitine [cytosol] -> Succinyl Carnitine [extracellular space]. Transport of Succinyl Carnitine into the Extra Cellular Space, no gene assigned. biomarker in methyl malonyl coA mutase deficiency
- H+ + L-Carnitine + Glutaryl Coenzyme A <-> CoA + Glutaryl Carnitine in the cytosol. Production of Glutaryl Carnitine, encoded by CPT1A or CPT1B or CPT1C. PMID 16602100. 1.2.4.2 is the E.C no.due to the absence of glutaryl coA dehydrogenase, glutaryl coA accumulates and combines with free carnitine forming glutaryl carnitine.C5DC then excreated in urine.
- Glutaryl Carnitine [cytosol] -> Glutaryl Carnitine [extracellular space]. Transport of Glutaryl Carnitine into the Extra Cellular Fluid, no gene assigned. elevated in GA-1
- L-Carnitine + 3-Hydroxyisovaleryl Coenzyme A <-> CoA + 3-Hydroxy-Isovaleryl Carnitine in the cytosol. (3-Hydroxyisovalerylcoa->3-Hydroxyisovalerylcarnitine), encoded by CPT1A or CPT1B or CPT1C. deficiency of 3-methylcrotonylcoa carboxylase.clinica chimica acta 240 (1995) 35-51
- 3-Hydroxy-Isovaleryl Carnitine [cytosol] -> 3-Hydroxy-Isovaleryl Carnitine [extracellular space]. Transport of 3-Hydroxy-Isovaleryl Carnitine into Extra Cellular Space, no gene assigned. elevated in beta keto thiolase deficiency, multiple carboxylase deficiency, MHBD, 3-MCC, HMGcoa lyase deficiency and methyl-glutaconyl hydratase deficiency.
- L-Carnitine + 11-Octadecenoyl Coenzyme A <-> CoA + 11-Octadecenoyl Carnitine in the cytosol. Transport of 11-Octadecenoyl Carnitine into the Mitochondrial Matrix, encoded by CPT1A or CPT1B or CPT1C.
- 11-Octadecenoyl Carnitine [cytosol] <-> 11-Octadecenoyl Carnitine [mitochondrion]. Transport of 11-Octadecenoyl Carnitine into the Mitochondrial Matrix, encoded by SLC25A20.
- CoA + 11-Octadecenoyl Carnitine <-> L-Carnitine + 11-Octadecenoyl Coenzyme A in the mitochondrion. Transport of 11-Octadecenoyl Carnitine into the Mitochondrial Matrix, encoded by CPT2.
- CoA + Butyryl Carnitine <-> Butanoyl Coenzyme A + L-Carnitine in the mitochondrion. Transport of Butyryl Carnitine in the Mitochondrial Matrix for Final Hydrolysis, encoded by CPT2. CPT-2 reaction
- H2O + NAD+ + CoA + FAD + Butanoyl Coenzyme A -> H+ + NADH + 2 Acetyl Coenzyme A + FADH2 in the mitochondrion. Fatty Acid Beta Oxidation (C4->C2), Mitochondrial, encoded by ACADS and ECHS1 and HADH and ACAA2. PMID 20195903, 20490924.
- CoA + Octadecenoyl Carnitine (Hypothetical, Position Of Double Bond Unknown) <-> L-Carnitine + Octadecenoyl Coenzyme A in the mitochondrion. Transport of Octadecenoyl Coenzyme A into Mitochondrial Matrix, encoded by CPT2.
- H2O + FAD + Octadecenoyl Coenzyme A -> FADH2 + 3-Hydroxyoctadecenoyl Coenzyme A in the mitochondrion. Fatty Acid Beta Oxidation (C18:1->C18:1Oh), Mitochondrial, encoded by ACADVL and HADHA. PMID 9510849.
- 3-Hydroxyoctadecenoyl Coenzyme A [mitochondrion] <-> 3-Hydroxyoctadecenoyl Coenzyme A [cytosol]. Transport of 3-Hydroxyoctadecenoylcoa from Mitochondria into the Cytosol, encoded by DBI. PMID 20511713, 11859412, 16908521, 8001684. acyl coA binding protein is localized in cytosol, nucelus, golgi, E.R., mitochondrial inter memebrane space. In mitochondria its released when the integrity of the organelle is compromised. It has wide role in lipid metabolism, also acts as a coA transporter between different cellular compartments. can transport accumulated acyl coAs from cutosol into mitochondria for beta oxidation or into cytosol for either transport into other compartemnts or for elliciting signalling cascades.
- 5 H2O + 5 NAD+ + 5 CoA + 4 FAD + 11-Octadecenoyl Coenzyme A -> 5 H+ + 5 NADH + 5 Acetyl Coenzyme A + 4 FADH2 + Octanoyl Coenzyme A (N-C8:0 Coenzyme A) in the mitochondrion. Beta Oxidation Fatty Acid (EC 4.2.1.74), encoded by ACADS or ACADM. _5 rounds of beta ox, 1 loss of degree of unsat -> 4 fad oxidized c18:1 -> c8:0 4 step FAO lumped for 2 rounds  also includes EC 1.1.1.35, 1.1.1.211, 1.3.3.6, 4.2.1.17, 4.2.1.74 NJ
- Ubiquinone-10 + Octanoyl Coenzyme A (N-C8:0 Coenzyme A) -> Ubiquinol-10 + (2E)-Octenoyl Coenzyme A in the mitochondrion. Acyl-CoA Oxidase (EC 1.3.3.6), encoded by ACOX3 or ACOX1. PMID 17603022, 1774065, 3597357, 6240978, 7876265.
- H2O + NAD+ + CoA + FAD + Octanoyl Coenzyme A (N-C8:0 Coenzyme A) -> H+ + NADH + Acetyl Coenzyme A + FADH2 + Hexanoyl Coenzyme A (N-C6:0Coenzyme A) in the mitochondrion. Fatty Acid Beta Oxidation (C8->C6), Mitochondrial, encoded by ACADM and ECHS1 and HADH and ACAA2. PMID 20195903, 20490924.
- H2O + NAD+ + CoA + FAD + Hexanoyl Coenzyme A (N-C6:0Coenzyme A) -> H+ + NADH + Acetyl Coenzyme A + FADH2 + Butanoyl Coenzyme A in the mitochondrion. Fatty Acid Beta Oxidation (C6->C4), Mitochondrial, encoded by ACADM and ECHS1 and HADH and ACAA2. PMID 20195903, 20490924.
- Hexanoyl Coenzyme A (N-C6:0Coenzyme A) [mitochondrion] -> Hexanoyl Coenzyme A (N-C6:0Coenzyme A) [cytosol]. Transport of Hexanoyl Coenzyme A (N-C6:0CoA) from Mitochondria into Cytosol, encoded by DBI. PMID 20511713, 11859412, 16908521, 8001684. acyl coA binding protein is localized in cytosol, nucelus, golgi, E.R., mitochondrial inter memebrane space. In mitochondria its released when the integrity of the organelle is compromised. It has wide role in lipid metabolism, also acts as a coA transporter between different cellular compartments. can transport accumulated acyl coAs from cutosol into mitochondria for beta oxidation or into cytosol for either transport into other compartemnts or for elliciting signalling cascades.
- H2O + Hexanoyl Coenzyme A (N-C6:0Coenzyme A) <-> H+ + CoA + Hexanoate (N-C6:0) in the cytosol. Acylcoa Hydrolase, Cytosolic (EC 3.1.2.2), no gene assigned.
- H2O + Hexanoyl Coenzyme A (N-C6:0Coenzyme A) -> H+ + CoA + Caproic Acid in the cytosol. Formation of Hexanoic Acid, no gene assigned. PMID 8371066. 5-OH-hexanoic acid, found in patients urine was considered to arise from the (w-1) oxidation of accumulating hexanoic acid, and a xenobiotic origin was also considered probable.
- Oxygen + H+ + NADPH + Caproic Acid -> H2O + NADP+ + 5-Hydroxyhexanoic Acid in the cytosol. Formation of 5-Hydroxy-Hexanoate, no gene assigned. PMID 8371066. 5-OH-hexanoic acid, found in patients urine was considered to arise from the (w-1) oxidation of accumulating hexanoic acid, and a xenobiotic origin was also considered probable.
- H2O + Hexanoyl Coenzyme A (N-C6:0Coenzyme A) -> H+ + CoA + Hexanoate (N-C6:0) in the mitochondrion. Acyl-Coenzyme A Hydrolase, Mitochondrial, no gene assigned.
- FAD + Hexanoyl Coenzyme A (N-C6:0Coenzyme A) -> FADH2 + Trans-Hex-2-Enoyl Coenzyme A in the mitochondrion. 2-Methyl-Branched-Chain-Enoyl Coenzyme A Reductase (EC 1.3.8.5), encoded by ACADSB. PMID 13295225, 3597357.
- H2O + NAD+ + CoA + Trans-Hex-2-Enoyl Coenzyme A -> H+ + NADH + Acetyl Coenzyme A + Butanoyl Coenzyme A in the mitochondrion. Fatty Acid Beta Oxidation (C6:1->C4:0), Mitochondrial, encoded by ECHS1 and HADH and ACAA2. PMID 20195903, 20490924.
- FAD + Octanoyl Coenzyme A (N-C8:0 Coenzyme A) -> FADH2 + (2E)-Octenoyl Coenzyme A in the mitochondrion. Medium-Chain Acyl Coenzyme A Dehydrogenase (EC 1.3.8.7, 1.3.99.-), encoded by ACADM or ACAD9. PMID 13295225, 3597357.
- H2O + NAD+ + CoA + FAD + 11-Octadecenoyl Coenzyme A -> H+ + NADH + Acetyl Coenzyme A + FADH2 + Palmitoleyl Coenzyme A in the mitochondrion. Fatty Acid Beta Oxidation (C18:1->C16:1), Mitochondrial, encoded by ACADVL and HADHA and HADHB. PMID 20195903, 20490924. mitochondrial beta oxidation
- 4 H2O + 4 NAD+ + 4 CoA + 3 FAD + Palmitoleyl Coenzyme A -> 4 H+ + 4 NADH + 4 Acetyl Coenzyme A + 3 FADH2 + Octanoyl Coenzyme A (N-C8:0 Coenzyme A) in the mitochondrion. Beta Oxidation Fatty Acid (EC 4.2.1.74), encoded by ACADS or ACADM. _4 rounds of beta ox, 1 loss of degree of unsat -> only 3 fad oxidized c16:1 -> c8:0 4 step FAO lumped for 2 rounds  also includes EC 1.1.1.35, 1.1.1.211, 1.3.3.6, 4.2.1.17, 4.2.1.74 NJ
- FAD + Palmitoleyl Coenzyme A <-> FADH2 + Trans,Cis-Hexadeca-2,9-Dienoyl Coenzyme A in the mitochondrion. RE2913M (EC 1.3.99.3), encoded by ACADM or ACADL or ACADSB or ACOX1. PMID 1047780, 11135616, 8973539.
- H2O + Trans,Cis-Hexadeca-2,9-Dienoyl Coenzyme A <-> (S)-3-Hydroxypalmitoleoyl Coenzyme A in the mitochondrion. Enoyl Coenzyme A Hydratase (EC 4.2.1.17), encoded by ECHS1 or HADHA or EHHADH or HADHB. PMID 10407780, 7923814, 9568246, 9920399.
- NAD+ + (S)-3-Hydroxypalmitoleoyl Coenzyme A <-> H+ + NADH + 3-Oxopalmitoleoyl Coenzyme A in the mitochondrion. 3-Hydroxyacyl Coenzyme A Dehydrogenase (EC 1.1.1.35), encoded by HADHA or HSD17B4 or EHHADH or HADH or HSD17B10 or HADHB. PMID 11427448, 7923814, 8319713, 9920399.
- H2O + NAD+ + CoA + FAD + Palmitoleyl Coenzyme A -> H+ + NADH + Acetyl Coenzyme A + FADH2 + 7-Tetradecenoyl Coenzyme A in the mitochondrion. Fatty Acid Beta Oxidation (C16:1->C14:1), Mitochondrial, encoded by ACADVL and HADHA and HADHB. PMID 20195903, 20490924. mitochondrial beta oxidation
- H2O + NAD+ + CoA + FAD + 7-Tetradecenoyl Coenzyme A -> H+ + NADH + Acetyl Coenzyme A + FADH2 + 5-Dodecenoyl Coenzyme A in the mitochondrion. Fatty Acid Beta Oxidation (C14:1->C12:1), Mitochondrial, encoded by ACADVL and HADHA and HADHB. PMID 20195903, 20490924. mitochondrial beta oxidation
- H2O + NAD+ + CoA + FAD + 5-Dodecenoyl Coenzyme A -> H+ + NADH + Acetyl Coenzyme A + FADH2 + 3-Decenoyl Coenzyme A in the mitochondrion. Fatty Acid Beta Oxidation (C12:1->C10:1), Mitochondrial, encoded by ACADM and ECHS1 and HADH and ACAA2. PMID 20195903, 20490924. mitochondrial beta oxidation
- H2O + FAD + 7-Tetradecenoyl Coenzyme A -> FADH2 + 3-Hydroxy Tetradecenoyl-7 Coenzyme A in the mitochondrion. Fatty Acid Beta Oxidation (C14:1->C14:1Oh), Mitochondrial, encoded by ACADVL and HADHA. PMID 21281499.
- 3-Hydroxy Tetradecenoyl-7 Coenzyme A [mitochondrion] <-> 3-Hydroxy Tetradecenoyl-7 Coenzyme A [cytosol]. Transport of 3-Hydroxytetradecenoyl Coenzyme A from Mitochondria into Cytosol, encoded by DBI. PMID 20511713, 11859412, 16908521, 8001684. acyl coA binding protein is localized in cytosol, nucelus, golgi, E.R., mitochondrial inter memebrane space. In mitochondria its released when the integrity of the organelle is compromised. It has wide role in lipid metabolism, also acts as a coA transporter between different cellular compartments. can transport accumulated acyl coAs from cutosol into mitochondria for beta oxidation or into cytosol for either transport into other compartemnts or for elliciting signalling cascades.
- H2O + FAD + Palmitoleyl Coenzyme A -> FADH2 + 3-Hydroxyhexadecenoyl Coenzyme A in the mitochondrion. Production of 3-Hydroxyhexadecenoylcoa, encoded by ACADVL and HADHA. PMID 9510849.
- 3-Hydroxyhexadecenoyl Coenzyme A [mitochondrion] <-> 3-Hydroxyhexadecenoyl Coenzyme A [cytosol]. Transport of 3-Hydroxyhexadecenoylcoa from Mitochondria into the Cytosol, encoded by DBI. PMID 20511713, 11859412, 16908521, 8001684. acyl coA binding protein is localized in cytosol, nucelus, golgi, E.R., mitochondrial inter memebrane space. In mitochondria its released when the integrity of the organelle is compromised. It has wide role in lipid metabolism, also acts as a coA transporter between different cellular compartments. can transport accumulated acyl coAs from cutosol into mitochondria for beta oxidation or into cytosol for either transport into other compartemnts or for elliciting signalling cascades.
- L-Carnitine + Octadecenoyl Coenzyme A <-> CoA + Octadecenoyl Carnitine (Hypothetical, Position Of Double Bond Unknown) in the cytosol. Transport of Octadecenoyl Coenzyme A into Mitochondrial Matrix, encoded by CPT1A or CPT1B or CPT1C.
- Octadecenoyl Carnitine (Hypothetical, Position Of Double Bond Unknown) [cytosol] <-> Octadecenoyl Carnitine (Hypothetical, Position Of Double Bond Unknown) [mitochondrion]. Transport of Octadecenoyl Coenzyme A into Mitochondrial Matrix, encoded by SLC25A20.
- L-Carnitine + 13Z-Octadecenoyl Coenzyme A <-> CoA + L-Oleoylcarnitine in the cytosol. Carnitine O-Palmitoyltransferase (EC 2.3.1.21), encoded by CPT1A or CPT1C or CPT1B.
- 6 H2O + 6 NAD+ + 6 CoA + 6 FAD + Myristoyl Coenzyme A -> 6 H+ + 6 NADH + 7 Acetyl Coenzyme A + 6 FADH2 in the mitochondrion. Beta Oxidation of Long Chain Fatty Acid (EC 1.3.99.3), encoded by ACADS or ACADM. PMID 2565344. TV Other enzymes: 1.3.3.6, 4.2.1.74, 4.2.1.17, 1.1.1.35, 1.1.1.211

Subsystem: Fatty acid oxidation